TRNA-queuosine biosynthesis in Cereibacter sphaeroides (strain KD131 / KCTC 12085) (Rhodobacter sphaeroides)

Class: tRNA modification

Member: S-adenosylmethionine:tRNA ribosyltransferase-isomerase, gene queA (RSKD131_1293), UniProt B9KT07, EC 2.4.99.17
  7-aminomethyl-7-carbaguanosine(34) in tRNA + S-adenosyl-L-methionine = epoxyqueuosine(34) in tRNA + adenine + L-methionine + 2 H(+) [RHEA:32155]
  Location: Cytoplasm
  Evidence for the pathway: by sequence model
